Epinephrine
Mytilus coruscus, Comparative Toxicogenomics Database, MeSH D004837

Effects on cell and tissue processes:
- Epinephrine results in increased metamorphosis (PMID 34588587)
- Methimazole inhibits the reaction [Epinephrine results in increased metamorphosis] (PMID 34588587)
- Propylthiouracil inhibits the reaction [Epinephrine results in increased metamorphosis] (PMID 34588587)
